PITPNM3 (Homo sapiens): relations recorded in Comparative Toxicogenomics Database
Gene-to-gene relations here were derived automatically, often by joining two papers through a shared chemical. They need not mean that one gene acts on the other.

PITPNM3 has its expression controlled by NOG [PMID 27188386].
PITPNM3 is affected by Aflatoxin B2 alpha [PMID 30157460]; Copper [PMID 20971185]; S-(1,2-dichlorovinyl)-L-cysteine [PMID 35811015]; aflatoxin B1 [PMID 30157460]; benzo[a]pyrene [PMID 27901495, 30157460, 32234424]; benzo[a]pyrene diol epoxide I [PMID 20382639]; benzo[e]pyrene [PMID 30157460]; cisplatin [PMID 27392435]; dioxygen [PMID 26516004]; dorsomorphin [PMID 27188386]; lead(0) [PMID 28903495]; lipopolysaccharide [PMID 35811015]; methapyrilene [PMID 30157460]; methylmercury chloride [PMID 28001369]; nickel atom [PMID 24768652, 25583101]; phenylmercury acetate [PMID 26272509, 27188386]; trichostatin A [PMID 24935251, 26272509, 27188386]; valproic acid [PMID 23179753, 24383497, 24935251, 26272509, 27188386, 28001369].